A compound

## Properties
* Formula: CH3Hg
* Exact mass: 216.9941
* Mol weight: 215.63

## Reactions
* this compound + H+ <=> Methane + Mercury(2+) (R09339, EC 4.99.1.2)

Name of this compound: Methylmercury
KEGG compound C18672
Also called: Methylmercury ion; CH3Hg+

## Comment
* Methylmercury chloride (chloride salt)

## Cross-references
* PubChem: 124489346
* ChEBI: 49747
* PDB-CCD: MMC[PDBj]
